Organism: Escherichia coli K-12 MG1655
Source: RegulonDB 14.5
Location: 2518467-2519205, forward strand
Promoter sequences: the transcription start is the capital letter

Genes in order:
1. yfeC (b2398): DNA-binding transcriptional dual regulator YfeC
2. yfeD (b2399): putative DNA-binding transcriptional regulator YfeD

Transcription units:
- yfeC, yfeD, from promoter yfeCp, start -60 from yfeC, sequence tttggaaaaccgctcgcattcagtagttattcatgtcacggtttcctgtaaagtggtgttAtaaaatgaactactaataga. Weak evidence.

Operon: yfeCD
